MNXR132471: reaction in the MetaNetX namespace

Reaction: Receptor-ligand complex = Vasotocin VT1 receptor + oxytocin
Not balanced or not checked.
Compounds:
- Receptor-ligand complex (MNXM162321; sabiorkM:29033)
- Vasotocin VT1 receptor (MNXM163003; sabiorkM:29640)
- oxytocin (MNXM739305; chebi:7872), C43H66N12O12S2, charge 0, SMILES CC[C@H](C)[C@@H]1NC(=O)[C@H](CC2=CC=C(O)C=C2)NC(=O)[C@@H](N)CSSC[C@@H](C(=O)N2CCC[C@H]2C(=O)N[C@@H](CC(C)C)C(=O)NCC(N)=O)NC(=O)[C@H](CC(N)=O)NC(=O)[C@H](CCC(N)=O)NC1=O

The same reaction in each source database:
- SABIO-RK 13930: Oxytocin + Vasotocin VT1 receptor = Receptor-ligand complex
